Pathway figure: Conflicting role of JNKs in dermal fibroblast biology
Paper: JNK Signaling as a Key Modulator of Soft Connective Tissue Physiology, Pathology, and Healing. Georgia Nikoloudaki, et al. Int J Mol Sci. 2020 Feb;21(3):1015. PMC7037145, F3
Candidate Homo sapiens genes, from OCR of the figure and alias matching: COL1A1, COL1A2, EDA

Caption: Conflicting role of JNKs in dermal fibroblast biology. JNK activation (Pathway 1) and JNK inhibition (Pathway 2) have been described to induce differentiation of fibroblast towards a contractile, matrix secreting myofibroblast phenotype.
